Candidate Homo sapiens genes, from OCR of the figure and alias matching: KEAP1, TF, STEAP3, SLC39A14, GPX4, NCOA4, RNF217
Candidate Mus musculus genes, from OCR of the figure and alias matching: Keap1, Steap3, Slc39a14, Gpx4, Ncoa4, Rnf217

Caption: At the cellular level, ferroptosis is driven primarily by iron-dependent lipid peroxidation. Many aspects of iron metabolism such as the absorption, storage and utilization of iron have important roles in regulating ferroptosis. In addition, the activation of long-chain fatty-acid CoA ligase 4 (LACS4), lysophospholipid acyltransferase 5 (LPLAT5), lipoxygenase (LOX) or NADPH oxidase (NOX) in the lipid metabolic pathway promotes lipid peroxidation and ferroptosis. The canonical ferroptosis-suppressing pathway involves the uptake of cystine (Cys) via the cystine–glutamate antiporter (system xc−), which results in glutathione (GSH) biosynthesis. Using GSH as a cofactor, the glutathione peroxidase 4 (GPX4) reduces phospholipid hydroperoxides to their corresponding alcohols. The peroxidation of phospholipids is also kept in check by the ferroptosis suppressor protein 1 (FSP1)–coenzyme Q10 (CoQ10) system. Ferroptosis is also regulated by the iron metabolism pathway that involves iron absorption, transport, storage and utilization. At the cellular level, non-haem iron is transported into cells by either transferrin receptor protein 1 (TFR1)-mediated, transferrin (TF)-bound iron uptake or metal transporter solute carrier family 39 member 14 (SLC39A14; also known as metal cation symporter ZIP14)-mediated, non-TF-bound iron uptake. In addition, haem degradation and nuclear receptor coactivator 4 (NCOA4)-mediated ferritinophagy can increase the labile iron pool (LIP), thereby sensitizing cells to ferroptosis via the Fenton reaction. FPN, ferroportin; Glu, glutamate; GSSG, glutathione disulfide; HO1, haem oxygenase 1; KEAP1, Kelch-like ECH-associated protein 1; ML1, mucolipin 1; NRAMP2, natural resistance-associated macrophage protein 2; NRF2, nuclear factor-erythroid 2-related factor 2; PUFA, polyunsaturated fatty acid; PUFA–CoA, coenzyme A-activated polyunsaturated fatty acid; PUFA–PL, polyunsaturated fatty acid-containing phospholipid; RNF217, E3 ubiquitin protein ligase RNF217; STEAP3, metalloreductase STEAP3.
Paper: The molecular and metabolic landscape of iron and ferroptosis in cardiovascular disease. Xuexian Fang, et al. Nat Rev Cardiol. 2022 Jul 4 ;20(1):7-23. PMC9252571, F1
Pathway figure: Metabolic pathways implicated in ferroptosis
